indopan
Cavia porcellus, Comparative Toxicogenomics Database, MeSH C015293

Effects on cell and tissue processes:
- indopan results in decreased monoamine oxidase activity (PMID 28302559)
